Trypanothione
KEGG compound C02090
Also called: N1,N8-Bis(gamma-L-glutamyl-L-cysteinyl-glycyl)spermidine; N1,N8-Bis(glutathionyl)spermidine; Reduced trypanothione

## Properties
* Formula: C27H49N9O10S2
* Exact mass: 723.3044
* Mol weight: 723.87

## Reactions
* Trypanothione + NADP+ <=> Trypanothione disulfide + NADPH + H+ (R03821, EC 1.8.1.12)
* ATP + Glutathionylspermidine + Glutathione <=> ADP + Orthophosphate + Trypanothione (R03822, EC 6.3.1.9)
* Trypanothione + H2O <=> Glutathione + Glutathionylspermidine (R08350, EC 3.5.1.-)
* Trypanothione + Dehydroascorbate <=> Trypanothione disulfide + Ascorbate (R08358)
* Trypanothione + Tryparedoxin disulfide <=> Trypanothione disulfide + Tryparedoxin (R08361)
* Trypanothione + ROOH <=> Trypanothione disulfide + H2O + ROH (R08362, EC 1.11.1.-)
* 2'-Deoxyribonucleoside diphosphate + Trypanothione disulfide + H2O <=> Ribonucleoside diphosphate + Trypanothione (R08364, EC 1.17.4.1)

## Pathways
* Glutathione metabolism (map00480)
* Metabolic pathways (map01100)

## Cross-references
* PubChem: 5175
* ChEBI: 17842
* PDB-CCD: GCG[PDBj]
* NIKKAJI: J634.980C
